Transport systems of one family in the Transporter Classification Database (Putative transport proteins).

Hypothetical protein of 502 TMSs with 7 C-terminal putative TMSs (residues 280 - 502). All similarly large homologues with sequence similarity throughout their lengths are found in Rhodopirellula species.
Example: HP of Rhodopirellula baltica [Planctomycetes]
Protein: Q7UVM4 - Probable integral membrane protein - Rhodopirellula baltica (strain SH1) - 7 TMS

Hypothetical protein of 644 aas and 6 or 7 TMSs
Example: HP of Lentisphaera araneosa [Lentisphaerae]
Protein: A6DJZ4 - Probable integral membrane protein - Lentisphaera araneosa HTCC2155 - 6 TMS

Hypothetical protein of 463 aas and 6 or 7 TMSs
Example: HP of Halogranum salarium [Euryarchaea]
Protein: J3JHP8 - Uncharacterized protein - Halogranum salarium B-1 - 6 TMS

Hypothetical protein of 323 aas and 6 putative TMSs
Example: HP of Rhodococcus opacus [Actinobacteria]
Protein: C1B4G9 - Hypothetical membrane protein - Rhodococcus opacus (strain B4) - 6 TMS

Hypothetical protein of 315 aas and 6 putative TMSs
Example: HP of Amycolatopis mediterranei [Actinobacteria]
Protein: G0G9H5 - Putative uncharacterized protein - Amycolatopsis mediterranei S699 - 6 TMS

Hypothetical protein of 308 aas and 6-7 TMSs
Example: HP of Gordonia effusa [Actinobacteria]
Protein: H0R417 - Putative uncharacterized protein - Gordonia effusa NBRC 100432 - 7 TMS

Together, these records describe The DUF389/PF04087 (DUF389) Family (TC 9.B.145).